One subsystem of Smallbone2013 - E.coli metabolic model with linlog rate law (BioModels BIOMD0000000469), a genome-scale metabolic model of Escherichia coli: 23 reactions.

Boundary reactions, extracellular, both ways: Ammonium; Calcium; Chloride; Co2+; Cu2+; D-Glucose; Fe2+; Fe3+; magnesium; Mn2+; Molybdate; nickel; O2; Phosphate; potassium; Sulfate; Zinc.
Boundary reactions, cell, leaves the system: CO2; Methanol; (2R,4S)-2-methyl-2,3,3,4-tetrahydroxytetrahydrofuran; 5'-deoxyribose; p-Cresol; S-Adenosyl-4-methylthio-2-oxobutanoate.

Subsystem: Transport reactions